SBML model, repository sybila/biodivine-boolean-models: Signal Transduction in Fibroblasts (part 3 of 4)

Publication: PMID 18250321

This model represents a set of generic, commonly expressed receptor signaling pathways, including EGFR, G-protein-coupled receptor (alpha i, alpha q, alpha 12/13, and alpha s ligands), integrin, and stress pathways.

- MKK6 [cytosol]: level 1 if S_23 = 1 and S_53 = 1 or S_32 = 1 and S_53 = 1 or S_86 = 1 and S_53 = 1 or S_85 = 1 and S_53 = 1 or S_62 = 1 and S_53 = 1 or S_137 = 1 and S_53 = 1; otherwise 0
   inputs: PAK [cytosol] (activates), Mekk4 [cytosol] (activates), Tpl2 [cytosol] (activates), TAK1 [cytosol] (activates), MLK3 [cytosol] (activates), ASK1 [cytosol] (activates), TAO_12 [cytosol] (activates)
   TAK1 [8, 7, 12, 4, 9] OR Mekk4 [4, 6] OR MLK3 [10, 12, 2] OR PAK [6, 3] OR TAO_1_2 [14] OR Tpl2 [6] can activate MKK6. ASK1 can also activate MKK6 [8, 10, 12, 4, 1, 15, 5, 6], and since ASK1 is required for p38/SAPK activation, ASK1 will be in an AND with the other activators.
- Akt [cytosol]: level 1 if S_36 = 1 and not (S_130 = 1) or S_28 = 1 and S_103 = 1 and S_118 = 1 and not (S_36 = 1) and (S_91 = 1 or S_138 = 1) or S_63 = 1 and not (S_36 = 1) and (S_91 = 1 or S_138 = 1) and S_103 = 1 and S_118 = 1; otherwise 0
   inputs: PIP3_345 [cytosol] (activates), Akt [cytosol] (dual effect), PDK1 [cytosol] (activates), PP2A [cytosol] (inhibits), Src [cytosol] (activates), PIP2_34 [cytosol] (activates), CaMKK [cytosol] (activates), ILK [cytosol] (activates)
   PIP3_345 [14, 25, 23, 73, 54, 63, 75, 55, 62, 16, 46, 68, 7, 61, 67, 3, 47, 53, 69, 26, 28, 35, 72, 30] OR PIP2_34 localizes Akt to the membrane [26, 30, 53, 14, 71, 57, 16, 9, 47, 69, 8, 64, 30]. After Akt becomes localized at the membrane PDK1 must phosphorylate Akt for it to become active [10, 71, 15, 12, 47, 26, 25, 64, 38, 19, 43, 20, 57, 44, 16, 9, 5, 58, 31, 14, 48, 55, 54, 59, 61, 76, 69, 4, 13, 2, 74, 60, 35, 62, 40, 49, 30], but only if Akt was OFF [62]. Alternatively, CamKK can do that phosphorylation [26, 32, 76], so CamKK and PDK1 are in an OR. Finally, ILK [14, 20, 42, 61, 31, 65
- MLK2 [cytosol]: level 1 if S_34 = 1 and S_26 = 1 or S_57 = 1 and S_26 = 1; otherwise 0
   inputs: Cdc42 [cytosol] (activates), SAPK [cytosol] (activates), Rac [cytosol] (activates)
   MLK2 is activated by Rac OR Cdc42 [6, 4, 2]. SAPK phosphorylates MLK2 and appears to be necessary for MLK2-activated apoptosis [3, 5]. However, with no negative regulators of MLK2 activity described, we will not make SAPK sufficient for MLK2 activation.
- WASP [cytosol]: level 1 if S_57 = 1 and not (S_15 = 1) and not (S_22 = 1) and (S_39 = 1 or S_131 = 1 or S_78 = 1) and (S_103 = 1 or S_128 = 1) and not (S_22 = 1) or S_128 = 1 and S_15 = 1 and S_57 = 1 and (S_39 = 1 or S_131 = 1 or S_78 = 1) and not (S_22 = 1) or S_103 = 1 and (S_39 = 1 or S_131 = 1 or S_78 = 1) and S_15 = 1 and S_57 = 1 and not (S_22 = 1); otherwise 0
   inputs: PIP2_45 [cytosol] (activates), Crk [cytosol] (dual effect), Cdc42 [cytosol] (activates), PTPPEST [cytosol] (inhibits), Src [cytosol] (activates), Nck [cytosol] (activates), Grb2 [cytosol] (activates), Fak [cytosol] (activates)
   Cdc42 activates WASP [11, 4, 24, 20, 12, 6, 21, 18, 7, 23, 22, 16, 19, 13, 8, 9, 5] and Crk is in an AND with Cdc42 [14]. Ccd42 AND Crk are necessary, but they also require either the activity of Nck [14, 11, 7, 2] OR Grb2 [19, 17, 2], or the activity of PIP2_45 [11, 4, 18, 7, 23, 22, 21, 2, 20, 14, 9, 5] Finally, phophorylation by either Src OR Fak is required for WASP activity [10, 3, 10, 9]. PTPPEST negatively regulates the phosphorylation of WASP, and there is evidence that it works against the phosphorylation of the Src family kinases [1, 15, 25].
- PIP2_45 [cytosol]: level 1 if S_39 = 1 or S_74 = 1 and S_3 = 1 or S_55 = 1 and S_91 = 1; otherwise 0
   inputs: PIP3_345 [cytosol] (activates), PI4K [cytosol] (activates), PIP2_45 [cytosol] (activates), PLC_B [cytosol] (inhibits), PI5K [cytosol] (activates), PLC_g [cytosol] (inhibits), PI3K [cytosol] (inhibits), PTEN [cytosol] (activates)
   PIP_4 [43, 26, 49, 39, 45, 40, 32, 44, 23] AND PI5K [35, 6, 53, 7, 25, 9, 16, 3, 45, 40, 44, 23] can create PIP2_45. Another way is if PTEN and PIP3_345 are ON, PTEN will dephosphorylate PIP3_345 and create PIP2_45 [27, 46, 49, 52, 19, 7, 49, 4, 54, 44]. PLC_g OR PLC_B is a negative regulator [11, 43, 34, 48, 36, 16, 39, 7, 31, 28, 10, 2, 26, 53, 52, 1, 47] if PIP2_45 is ON [44] but are not strong enough to eliminate all the PIP2_45. PI3K phosphorylates PIP2_45 to PIP3_345 (thus eliminating PIP2_45), so it is also a negative regulator [28, 17, 10, 37, 18, 12, 42, 13, 54, 38, 20, 41, 5, 26, 24,
- alpha_qR [cytosol]: level 1 if S_120 = 1 and not (S_115 = 1) and not (S_115 = 1 and (not (S_40 = 1) and not (S_120 = 1) and not (S_81 = 1) or S_120 = 1)) or S_81 = 1 and not (S_115 = 1 and (not (S_40 = 1) and not (S_120 = 1) and not (S_81 = 1) or S_120 = 1)) or S_40 = 1 and not (S_115 = 1 and (not (S_40 = 1) and not (S_120 = 1) and not (S_81 = 1) or S_120 = 1)); otherwise 0
   inputs: alpha_qR [cytosol] (dual effect), Palpha_iR [cytosol] (dual effect), B_Arrestin [cytosol] (inhibits), alpha_qL [extracellular] (dual effect)
   alpha-q_R is stimulated by its ligand alpha-q_lig. GRK phosphorylates alpha-q_R, but this has no effect on its own [10, 6, 4, 9, 8]. When GRK does phosphorylate alpha-q_R, B_Arrestin has to be ON to turn alpha-q_R OFF [5, 1]. GRK only phosphorylates alpha-q_R when alpha-q_R is ON [6], so alpha-q_R will be an input to itself. The external inputs will not be dominant to the negative regulators (otherwise the negative regulators really have no effect). Note, our GPCRs are separated into two nodes so that more realistic and precise simulation can be conducted. Since the phosphorylation of GPCRs an
- Gai [cytosol]: level 1 if S_90 = 1 and not (S_51 = 1) and not (S_41 = 1) or S_80 = 1 and not (S_41 = 1) and not (S_51 = 1) and S_73 = 1 and not (S_116 = 1) or S_51 = 1 and not (S_50 = 1) and S_41 = 1; otherwise 0
   inputs: Gbg_i [cytosol] (dual effect), alpha_sL [extracellular] (activates), alpha_sR [cytosol] (inhibits), alpha_iR [cytosol] (activates), PKA [cytosol] (activates), RGS [cytosol] (inhibits), Gai [cytosol] (dual effect)
   The main activator of Gai is the GPCR alpha-i_R {[17, 1, 3, 12, 11]}, but alpha-s_R can also stimulate [5, 1, 11]. Gbg_is a GDI for Gai, which keeps Gai OFF when it is OFF {[7, 9, 8, 12]}. PKA is a positive regulator {[5, 1, 13, 15]}. Gai is activated by alpha-i_R when Gai is OFF AND Gbg_is OFF {[1, 7, 9, 8, 5, 1, 11]}. Alternatively, Gai is activated when Gai is OFF AND Gbg_g is OFF AND alpha-s_R is OFF AND PKA is ON and alpha-s_lig are ON {[5, 1, 11, 13, 15]}. RGS is a negative regulator {[10, 6, 2, 14, 18, 12]}. Also, Gai is deactivated by RGS when Gai is GTP-bound (i.e., ON) {[10, 6, 2, 4,
- p90RSK [cytosol]: level 1 if S_46 = 1 and S_28 = 1 and not (S_42 = 1); otherwise 0
   inputs: PDK1 [cytosol] (activates), Erk [cytosol] (activates), p90RSK [cytosol] (inhibits)
   DEFAULT CONTENT
- Rap1 [cytosol]: level 1 if S_80 = 1 and S_103 = 1 and S_126 = 1 and (not (S_41 = 1) or not (S_43 = 1)) or S_54 = 1 and (not (S_41 = 1) or not (S_43 = 1)) and S_103 = 1 and S_126 = 1; otherwise 0
   inputs: PKA [cytosol] (activates), Src [cytosol] (activates), cAMP [cytosol] (activates), Gai [cytosol] (inhibits), Rap1 [cytosol] (inhibits), CaMK [cytosol] (activates)
   Rap1 is activated by cAMP [16, 17, 9, 3, 11, 4, 13], and the ability of cAMP to activate Rap1 has been shown to require Src AND PKA [2, 14]. Thus, cAMP, Src, and {PKA OR CaMK} are in a three-way AND. CaMK is OR with PKA because they phosphorylate the same site [10]. This may also explain why PKA is not necessary to activate Rap1 [3]. Gai is a negative regulator of Rap1 through RapGAP [6, 8] which is not included in the network. Since the negative regulation is through GAP activity, Gai will be dominant and turn Rap1 OFF only when Rap1 is ON.
- p115RhoGEF [cytosol]: level 1 if S_58 = 1 and S_91 = 1; otherwise 0
   inputs: PIP3_345 [cytosol] (activates), Ga_1213 [cytosol] (activates)
   DEFAULT CONTENT
- Erk [cytosol]: level 1 if S_123 = 1 or S_46 = 1 and not (S_27 = 1 or S_130 = 1); otherwise 0
   inputs: Mek [cytosol] (activates), MKPs [cytosol] (inhibits), PP2A [cytosol] (inhibits), Erk [cytosol] (activates)
   Mek activates Erk [24, 76, 36, 75, 28, 11, 12, 46, 53, 32, 42, 56, 57, 10, 30, 58, 74, 48, 50, 23, 38, 69, 35, 29, 22, 60, 44, 1, 49, 51, 67]. PP2A is a negative regulator [54, 43, 6, 48, 32, 44, 65, 73, 66, 16, 39] MKPs are negative regulators [54, 30, 64, 32, 65, 73, 38, 20, 29, 9, 59]. As far as dominance; if Erk is ON, then Mek is dominant to the negative regulators. If Erk is OFF, Mek is also dominant. If Erk is ON and everything else[pos. and negative] is OFF, Erk stays ON by itself.
- RalBP1 [cytosol]: level 1 if S_79 = 1; otherwise 0
   inputs: Ral [cytosol] (activates)
   RalBP1 is activated by Ral [2, 3, 1, 6].
- Cas [cytosol]: level 1 if S_103 = 1 and S_128 = 1 and not (S_22 = 1 and S_48 = 1); otherwise 0
   inputs: PTPPEST [cytosol] (inhibits), Cas [cytosol] (activates), Src [cytosol] (activates), Fak [cytosol] (activates)
   Cas is activated by Src AND Fak [19, 8, 30, 24, 12, 6, 18, 13, 33, 16, 36, 23, 2, 32, 20, 14, 25, 37, 34, 10, 5, 7, 31, 15, 21, 3, 22, 11, 26, 9, 4]. PTPPEST deactivates Cas [30, 18, 13, 35, 1, 38, 33, 24, 29] after Cas has been activated. There is literature that says that PTP1b is also a negative regulator of Cas [30, 6, 27, 16, 28, 5], but there is a newer paper that shows it is not [17]. Therefore, PTP1b will be left out.
- B_Parvin [cytosol]: level 1 if S_118 = 1; otherwise 0
   inputs: ILK [cytosol] (activates)
   ILK is necessary and sufficient to activate B_Parvin. [2, 1]
- RGS [cytosol]: level 1 if S_8 = 1 and S_91 = 1; otherwise 0
   inputs: PIP3_345 [cytosol] (activates), CaM [cytosol] (activates)
   There are many different RGS's, each with different mechanisms of regulation. In the model, RGS will be an idealized version of RGS. PIP3_345 keeps RGS associated with the membrane [3, 4] and is a negative regulator [2, 5, 3]. RGS's may also bind to GPCR to dictate specificity in RGS-Ga interactions, but this binding is independent of the activation state of the GPCR [4] so it will be left out. CaM relieves the PIP3_345 mediated inhibition of RGS [1, 2, 3], and it is dominant over PIP3_345. After CaM activation, the idealized RGS is active to all Ga's.
- Gbg_i [cytosol]: level 1 if S_90 = 1 and not (S_51 = 1) and not (S_41 = 1) or S_41 = 1; otherwise 0
   inputs: Gbg_i [cytosol] (inhibits), alpha_iR [cytosol] (activates), Gai [cytosol] (dual effect)
   Gbg_i is an idealized Gbg that specifically binds Gai. Gbg_i is activated by the GPCR alpha-i_R when it is associated with Gai (i.e., when both Gai and Gbg_i are OFF). It is deactivated when Gai is GDP-bound (OFF) (and Gbg_is ON) unless they are both OFF and alpha-i_R is ON. If Gai is ON, then Gbg_i is separated and is ON. {[8, 1, 9, 6, 7, 3, 2]}
- Cbp [cytosol]: level 1 if S_103 = 1 and not (S_89 = 1); otherwise 0
   inputs: Src [cytosol] (activates), SHP2 [cytosol] (inhibits)
   SHP2 is a dominant negative regulator of Cbp [3, 2]. Src activates Cbp [4].
- ASK1 [cytosol]: level 1 if S_114 = 1; otherwise 0
   inputs: Trx [cytosol] (activates)
   DEFAULT CONTENT
- CaMK [cytosol]: level 1 if S_63 = 1 and S_8 = 1; otherwise 0
   inputs: CaM [cytosol] (activates), PP2A [cytosol] (inhibits), CaMKK [cytosol] (activates)
   CamKK and CaM are activatiors of CaMK [2, 5, 4, 8], in an AND relationship [5]. PP2A is a negative regulator [7, 1, 6, 3, 4], but is not dominant to the stimulators above [5].
- PTEN [cytosol]: level 1 if S_102 = 1 and not (S_103 = 1 and S_55 = 1) or S_71 = 1 and S_25 = 1 and S_96 = 1 and S_57 = 1 and not (S_103 = 1 and S_55 = 1); otherwise 0
   inputs: Rho [cytosol] (activates), PI3K [cytosol] (activates), Cdc42 [cytosol] (activates), Src [cytosol] (inhibits), Stress [extracellular] (activates), Pix_Cool [cytosol] (activates), PTEN [cytosol] (activates)
   Very little information is known about the activation of PTEN. Cdc42-alphaPIX complex AND Rho AND PI3K have to be present to activate/recruit PTEN [10, 5]. PTEN can be also activated by stress [3, 2]. Src deactivates PTEN when PTEN is ON [2].
- Shc [cytosol]: level 1 if S_33 = 1 and S_103 = 1 and S_128 = 1 and not (S_56 = 1 and S_103 = 1 and S_33 = 1 and S_55 = 1 and S_128 = 1); otherwise 0
   inputs: Shc [cytosol] (inhibits), EGFR [cytosol] (activates), Src [cytosol] (activates), PTEN [cytosol] (dual effect), Fak [cytosol] (activates)
   PTEN dephosphorylates (i.e, inactivates) Shc [20, 13, 8, 2, 3, 27]. Src [26, 11, 5, 14, 16, 10, 25, 6] AND with FAK [11, 9, 21, 10, 12, 22] AND EGFR [23, 15, 1, 21, 17] activate Shc.
- Cdc42 [cytosol]: level 1 if S_71 = 1 and not (S_57 = 1) and not (S_34 = 1) and S_51 = 1 and S_137 = 1 and not (S_101 = 1 and S_103 = 1) or S_57 = 1 and not (S_101 = 1) and S_71 = 1 and not (S_101 = 1 and S_103 = 1); otherwise 0
   inputs: Gbg_i [cytosol] (activates), PAK [cytosol] (activates), RhoGDI [cytosol] (inhibits), RalBP1 [cytosol] (activates), Cdc42 [cytosol] (dual effect), p190RhoGAP [cytosol] (activates), Src [cytosol] (activates), Graf [cytosol] (activates), Pix_Cool [cytosol] (dual effect), Rac [cytosol] (inhibits)
   RhoGDI is a dominant negative regulator of Cdc42 [32, 35, 33, 1, 7]. This is true whether Cdc42 is ON or OFF [9]. Src enhances RhoGDI's negative influence [17] and therefore will be required for RhoGDI to have any effect. RalBP1 [21, 15, 26, 22], p190RhoGap [30, 25], and Graf [3] are GAP's and therfore negative regulators. When Cdc42 is ON, they turn it OFF, unless Pix_Cool is ON to keep Cdc42 ON [24]. Pix_Cool is a GEF and therefore a positive regulator [27, 7, 24]. In order to regulate Cdc42, Pak and Gbg_i must be ON [24] and Rac AND Cdc42 must be OFF because when they are ON, the block the
- Ga_1213 [cytosol]: level 1 if S_58 = 1 and not (S_44 = 1) and S_7 = 1 or S_113 = 1 and not (S_7 = 1) and not (S_58 = 1); otherwise 0
   inputs: p115RhoGEF [cytosol] (inhibits), Gbg_1213 [cytosol] (dual effect), alpha_1213R [cytosol] (activates), Ga_1213 [cytosol] (dual effect)
   DEFAULT CONTENT
- Raf_Loc [cytosol]: level 1 if S_60 = 1 and not (S_133 = 1) or S_117 = 1 and S_122 = 1 and not (S_60 = 1); otherwise 0
   inputs: Raf [cytosol] (inhibits), Raf_Loc [cytosol] (dual effect), Ras [cytosol] (activates), Raf_DeP [cytosol] (activates)
   DEFAULT CONTENT
- Gas [cytosol]: level 1 if S_116 = 1 and not (S_80 = 1) and not (S_61 = 1) and not (S_13 = 1) or S_13 = 1 and S_61 = 1 and not (S_50 = 1); otherwise 0
   inputs: alpha_sR [cytosol] (activates), Gas [cytosol] (dual effect), Gbg_s [cytosol] (dual effect), PKA [cytosol] (inhibits), RGS [cytosol] (inhibits)
   The activator of Gas is the GPCR alpha-s_R [17, 1, 3, 12, 11]. Gbg_is a GDI for Gas, which keeps Gas OFF when it is OFF [7, 9, 8, 12]. PKA is a negative regulator [5, 1, 13], as is RGS [10, 6, 2, 15, 18, 12]. Gas is activated by alpha-s_R when Gas is OFF AND Gbg_is OFF AND PKA is OFF [1, 7, 9, 8, 5, 11, 13]. Gas is deactivated by RGS when Gas is GTP-bound (i.e., ON) [10, 6, 2, 4, 12]. Although PKA is a negative regulator, it only affects the initial activation of Gas, so PKA only affects Gas when Gas is OFF [5, 1, 11, 13]. We are requiring RGS to stimulate the GTPase activity of Gas, so if Gas
- Mekk4 [cytosol]: level 1 if S_57 = 1 or S_34 = 1; otherwise 0
   inputs: Cdc42 [cytosol] (activates), Rac [cytosol] (activates)
   Mekk4 is activated by Cdc42 OR Rac [2].
- CaMKK [cytosol]: level 1 if S_8 = 1; otherwise 0
   inputs: CaM [cytosol] (activates), PKA [cytosol] (inhibits)
   DEFAULT CONTENT
- RKIP [cytosol]: level 1 if S_67 = 1; otherwise 0
   inputs: PKC [cytosol] (activates)
   RKIP is 'ON' when it is phosphorylated by PKC. Therefore, PKC is a positive regulator of RKIP. [1, 3, 4, 2]
- Mekk1 [cytosol]: level 1 if S_78 = 1 and S_56 = 1 or S_117 = 1 or S_96 = 1 and (S_56 = 1 or S_78 = 1) or S_19 = 1 and (S_56 = 1 or S_78 = 1) or S_57 = 1 or S_87 = 1 or S_10 = 1 or S_34 = 1; otherwise 0
   inputs: NIK [cytosol] (activates), Rho [cytosol] (activates), Shc [cytosol] (activates), Cdc42 [cytosol] (activates), GCK [cytosol] (activates), Ras [cytosol] (activates), Grb2 [cytosol] (activates), Trafs [cytosol] (activates), Rac [cytosol] (activates)
   NIK [15, 9, 20, 17, 11, 16, 19], Rho [1], Rac [9, 1, 13, 10, 19], Cdc42 [9, 1, 13], Ras [9, 19, 8], Gck [17, 9, 19, 7], Trafs [9, 7, 2, 14, 19]), and Grb2 AND Shc [9, 3] can all activate Mekk1. They are all in an OR. Other interactions are either not clear in their effects (e.g., Fak [18]) or are accounted for elsewhere (e.g., RhoGEF [5]) and are not included as inputs.
- Csk [cytosol]: level 1 if S_128 = 1 and S_52 = 1 and S_103 = 1 and not (S_89 = 1) or S_52 = 1 and (S_1 = 1 or S_51 = 1 or S_7 = 1 or S_80 = 1 or not (S_1 = 1) and not (S_51 = 1) and not (S_7 = 1) and not (S_80 = 1) and not (S_89 = 1)); otherwise 0
   inputs: Gbg_q [cytosol] (dual effect), Gbg_i [cytosol] (dual effect), Cbp [cytosol] (activates), Gbg_1213 [cytosol] (dual effect), Src [cytosol] (activates), PKA [cytosol] (dual effect), Fak [cytosol] (activates), SHP2 [cytosol] (inhibits)
   Cbp is a required positive regulator of Csk[14, 8, 16], thus the following activators are in an AND with Cbp. Fak AND Src also activate Csk by Paxillin phosphorylation [2, 5, 10]. PKA [1, 9, 6] OR Gbg_i OR Gbg_12_13 OR Gbg_q [13, 6, 12] are also positive regulators of Csk. SHP2 is a negative regulator, dominant to Fak AND Src activators [7].
- PKC [cytosol]: level 1 if S_67 = 1 and not (S_114 = 1) and not (S_130 = 1) and not (S_114 = 1 and S_67 = 1) or S_70 = 1 and S_112 = 1 and S_30 = 1 and not (S_114 = 1 and S_67 = 1) or S_77 = 1 and S_112 = 1 and S_30 = 1 and not (S_114 = 1 and S_67 = 1); otherwise 0
   inputs: PKC [cytosol] (activates), DAG [cytosol] (activates), Trx [cytosol] (inhibits), Ca [cytosol] (activates), AA [cytosol] (activates), PP2A [cytosol] (inhibits), PKC_primed [cytosol] (activates)
   Proposed narrative: PP2A and Trx (dominant) are negative regulators: both of them turn PKC OFF when PKC is ON. When PKC is ON, PP2A is OFF and Trx is OFF, PKC will be ON. PKC can be activated when PKC_primed AND Ca AND (DAG OR AA). Original narrative: DAG activates PKC [41, 47, 27, 14, 26, 22, 34, 10, 9, 13, 35, 24, 4, 32, 37, 17, 3, 36, 46, 21, 30]. Ca can activate PKC [6, 23, 35, 48, 15, 24, 5]. These two are an AND relation. PDK1 is associated with activation of PKC [9, 32, 42, 28, 25, 2, 31, 38], but it appears that PDK1 is necessary but not sufficient to activate inactive PKC [, 32], but
- Talin [cytosol]: level 1 if S_39 = 1 and not (S_69 = 1) or S_69 = 1 and not (S_103 = 1); otherwise 0
   inputs: PIP2_45 [cytosol] (activates), Talin [cytosol] (dual effect), Src [cytosol] (inhibits)
   We are defining Talin as ON when it is able to bind Integrins [11, 12]. That means that if Talin was OFF, PIP2_45 is necessary and sufficient to turn it ON. If Talin was ON, and Src OFF, it implies that Talin is bound to Integrins which is sufficient for Talin to stay ON [5, 7, 16, 17, 1, 26, 15, 6, 29, 21, 26, 18, 19, 20]. Even though PIP2_45 can stabilize Talin binding to Integrins, it is not necessary for Talin to remain ON as we're defining it [1, 29]. Src needs to be OFF for Talin to remain ON because phosphorylation of Integrins by Src displaces Talin [, 26, 8, 10, 23, 13, 16, 17, 19]. T
- DAG [cytosol]: level 1 if S_134 = 1 and S_39 = 1 and not (S_11 = 1 and S_70 = 1) or S_70 = 1 and not (S_11 = 1) or S_92 = 1 and S_39 = 1 and not (S_11 = 1 and S_70 = 1); otherwise 0
   inputs: DAG [cytosol] (activates), PIP2_45 [cytosol] (activates), PLC_B [cytosol] (activates), PLC_g [cytosol] (activates), DGK [cytosol] (inhibits)
   Everything that makes IP3 will also make DAG, so either PLC_g or PLC_B can hydrolyze PIP2_45 to IP3; both are AND to PIP2_45 [21, 28, 3, 25, 6, 16, 34, 30, 19, 35, 7, 17, 26, 14, 2, 31, 12, 1, 32, 5, 20] DGK is a negative regulator that inactivates DAG [23, 4, 8, 10, 11]. Although, another way to creat DAG exist through the conversion from PA, DAG synthesized from PA is monoDAG which does not seem to regulate the same effectors as polyDAG which is synthesized from PIP2_45. [8, 11, 10] Therfore, PA is not an input to DAG. Thus, the PA and PLC/PIP2_45 pathways are the two major ways to get DAG.
- Pix_Cool [cytosol]: level 1 if S_138 = 1 and S_49 = 1 or S_91 = 1 and S_49 = 1; otherwise 0
   inputs: PIP3_345 [cytosol] (activates), B_Parvin [cytosol] (activates), PIP2_34 [cytosol] (activates)
   Pix_Cool activation requires PI3P's (the products of PI3K). This is necessary for the localization and/or orientation of Pix_Cool at the membrane [4, 8, 6, 5, 2]. However, PI3P's alone do not fully activate Pix_Cool [4]; B_Parvin binding is necessary as well [9]. After Pix_Cool is at the membrane, the presence of Gbg_i+Pak, Cdc42GTP/GDP, or RacGTP/GDP will cause Pix_Cool to be activated specifically for Rac, nonspecifically for Rac or Cdc42, or inhibited. Therefore, the only inputs to Pix_Cool will be PI3P's and B_Parvin. When B_Parvin AND {PIP3_345 OR PIP2_34} are ON, Pix_Cool will be 'ON' an
- RhoK [cytosol]: level 1 if S_96 = 1; otherwise 0
   inputs: Rho [cytosol] (activates)
   Rho is a positive regulator [9, 3, 2, 8].
- PI4K [cytosol]: level 1 if S_96 = 1 or S_67 = 1 or S_2 = 1 or S_41 = 1 or S_127 = 1; otherwise 0
   inputs: PKC [cytosol] (activates), Gaq [cytosol] (activates), Rho [cytosol] (activates), ARF [cytosol] (activates), Gai [cytosol] (activates)
   Rho stimulates PI4K [2, 5], as does PKC [3], Gai [3], Gaq [3], and ARF [4]. All of these are in an OR relation.
- MLK1 [cytosol]: level 1 if S_34 = 1 or S_57 = 1; otherwise 0
   inputs: Cdc42 [cytosol] (activates), Rac [cytosol] (activates)
   MLK1 is activated by Rac OR Cdc42 [2].
- DOCK180 [cytosol]: level 1 if S_15 = 1 and S_48 = 1 and S_91 = 1; otherwise 0
   inputs: PIP3_345 [cytosol] (activates), Crk [cytosol] (activates), Cas [cytosol] (activates)
   DOCK180 is activated by Crk[6, 5, 2, 10, 8] AND Cas[4, 6, 10, 8, 2] AND the recruitment to the plasma membrane by PIP3_345 [5, 9].
- AA [cytosol]: level 1 if S_31 = 1; otherwise 0
   inputs: PLA2 [cytosol] (activates)
   AA is activated by PLA2 [1-7].
- Grb2 [cytosol]: level 1 if S_56 = 1 or S_33 = 1 or S_103 = 1 and S_128 = 1; otherwise 0
   inputs: Shc [cytosol] (activates), EGFR [cytosol] (activates), Src [cytosol] (activates), Fak [cytosol] (activates)
   Shc [29, 24, 3, 27, 26, 4, 15, 22, 7, 13, 23] OR EGFR [21, 25, 16, 24, 17, 1, 19] can activate Grb2. In an OR with these two is Fak AND Src [2, 9, 4, 10, 14, 6, 27]. Fak and Src are AND because after Fak is activated by integrins, Src must phosphorylate the sites of Fak that activate Grb2 [2, 8, 18, 11].
- Ral [cytosol]: level 1 if S_129 = 1 or S_5 = 1 or S_8 = 1; otherwise 0
   inputs: CaM [cytosol] (activates), RalGDS [cytosol] (activates), AND_34 [cytosol] (activates)
   RalGDS is a positive regulator [1, 6, 2, 11, 12, 10, 9]. CaM is a positive regulator [13, 1, 8]. AND34 is a positive regulator of Ral [7]. These are all in an OR [1, 8, 7].
- PKA [cytosol]: level 1 if S_28 = 1 and S_126 = 1 and not (S_130 = 1 and S_80 = 1) or S_80 = 1 and S_126 = 1 and not (S_130 = 1 and S_80 = 1); otherwise 0
   inputs: PDK1 [cytosol] (activates), PP2A [cytosol] (inhibits), PKA [cytosol] (activates), cAMP [cytosol] (activates)
   cAMP is absolutely required to be ON for PKA to be ON [10, 6, 15, 8, 18, 22, 17, 5] and will keep it ON, unless PP2A is present. PP2A is a negative regulator (dominant), and deactivates PKA if PKA is ON [19]. PDK1 is necessary for the assembly of the mature enzyme [20, 16, 9, 21, 12], but not sufficient for activity [15]. PDK1 only has an effect on inactive PKA [12, 14].
- p38 [cytosol]: level 1 if S_100 = 1 and not (S_27 = 1 or S_130 = 1) or S_35 = 1 and not (S_27 = 1 or S_130 = 1) or S_29 = 1 and not (S_27 = 1 or S_130 = 1); otherwise 0
   inputs: MKPs [cytosol] (inhibits), Sek1 [cytosol] (activates), MKK3 [cytosol] (activates), PP2A [cytosol] (inhibits), MKK6 [cytosol] (activates)
   DEFAULT CONTENT
- IL1_TNFR [cytosol]: level 1 if S_45 = 1; otherwise 0
   inputs: IL1_TNF [extracellular] (activates)
   IL-1_TNFR is stimulated by IL1_TNF.
- Palpha_1213R [cytosol]: level 1 if S_113 = 1 and S_110 = 1; otherwise 0
   inputs: GRK [cytosol] (activates), alpha_1213R [cytosol] (activates)
   DEFAULT CONTENT
- TAO_12 [cytosol]: level 1 if S_102 = 1; otherwise 0
   inputs: Stress [extracellular] (activates)
   TAO_1_2 is activated by stress {[1]-all}
- MLK3 [cytosol]: level 1 if S_34 = 1 or S_57 = 1 or S_83 = 1; otherwise 0
   inputs: Cdc42 [cytosol] (activates), IL1_TNFR [cytosol] (activates), Rac [cytosol] (activates)
   MLK3 is activated by Rac and Cdc42 [5, 4, 3, 2] or the IL1-TNFR [6].
- GCK [cytosol]: level 1 if S_10 = 1; otherwise 0
   inputs: Trafs [cytosol] (activates)
   GCK is activated by Trafs {[4], Lewis, [3], Lee}.
- MLCK [cytosol]: level 1 if S_8 = 1 and not (S_137 = 1) and not (S_80 = 1) and not (S_80 = 1 or S_137 = 1) or S_46 = 1 and not (S_80 = 1) and not (S_137 = 1) and not (S_80 = 1 or S_137 = 1); otherwise 0
   inputs: CaM [cytosol] (activates), PAK [cytosol] (inhibits), Erk [cytosol] (activates), PKA [cytosol] (inhibits)
   PKA [9, 1, 12] OR PAK [7, 18, 22, 1, 21, 9, 19, 8] can turn OFF MLCK. We have them as dominant. When both of those negative regulators are OFF, Erk [13, 2, 10, 20, 14, 17, 15, 6] OR CaM [5, 7, 16, 11] will turn MLCK ON.
- SHP2 [cytosol]: level 1 if S_97 = 1; otherwise 0
   inputs: Gab1 [cytosol] (activates)
   Gab1 activates SHP2 {[10, 3, 6, 4, 12, 9, 13, 2, 8]}.
- alpha_iR [cytosol]: level 1 if S_4 = 1 and not (S_115 = 1 and (not (S_4 = 1) and not (S_90 = 1) and not (S_120 = 1) or S_120 = 1)) or S_90 = 1 and not (S_115 = 1 and (not (S_4 = 1) and not (S_90 = 1) and not (S_120 = 1) or S_120 = 1)) or S_120 = 1 and not (S_115 = 1) and not (S_115 = 1 and (not (S_4 = 1) and not (S_90 = 1) and not (S_120 = 1) or S_120 = 1)); otherwise 0
   inputs: alpha_iL [extracellular] (dual effect), alpha_iR [cytosol] (dual effect), B_Arrestin [cytosol] (inhibits), Palpha_iR [cytosol] (dual effect)
   alpha-i_R is stimulated by its ligand alpha-i_lig. GRK phosphorylates alpha-i_R, but this has no effect on its own [10, 6, 4, 9, 8]. When GRK does phosphorylate alpha-i_R, B_Arrestin has to be ON to turn alpha-i_R OFF [5, 1]. GRK only phosphorylates alpha-i_R when alpha-i_R is ON [6], so alpha-i_R will be an input to itself. The external inputs will not be dominant to the negative regulators (otherwise the negative regulators really have no effect). Note, our GPCRs are separated into two nodes so that more realistic and precise simulation can be conducted. Since the phosphorylation of GPCRs an
- PIP3_345 [cytosol]: level 1 if S_25 = 1 and S_39 = 1 and not (S_55 = 1 and S_91 = 1) or S_3 = 1 and S_138 = 1 and not (S_55 = 1 and S_91 = 1); otherwise 0
   inputs: PIP3_345 [cytosol] (activates), PIP2_45 [cytosol] (activates), PI5K [cytosol] (activates), PI3K [cytosol] (activates), PTEN [cytosol] (inhibits), PIP2_34 [cytosol] (activates)
   PI3K AND PIP2_45 can activate PIP3_345 [20, 36, 43, 37, 53, 17, 35, 11, 51, 58, 1, 24, 48, 41, 40, 57, 14, 18, 21, 13, 45, 29, 56, 2, 55, 34, 26, 30, 25, 10, 33, 7, 44, 12, 27, 15, 8, 46, 3, 54]. PI5K AND PIP2_34 can also activate [25, 4, 33]. PTEN is a negative regulator, but only if PIP3_345 was ON [6, 56, 49, 47, 32, 31, 26, 57, 29, 55, 16, 28, 53, 54, 38, 4, 12, 1, 33, 42, 52, 19, 5, 50]. PIP3_345 turns OFF if no stimuli is present [53].
- PLC_B [cytosol]: level 1 if S_51 = 1 and S_92 = 1 and not (S_80 = 1 and not (S_127 = 1)) or S_127 = 1; otherwise 0
   inputs: Gaq [cytosol] (dual effect), Gbg_i [cytosol] (activates), PLC_B [cytosol] (activates), PKA [cytosol] (inhibits)
   Gaq turns on PLC_B [14, 5, 2, 7, 3, 9], and after PLC_B opens up (from the Gaq stimulation), Gbg_i can also activate it [9, 8]. Gbg_i cannot activate on it's own [12, 14, 13, 10]. Thus, if PLC_B is ON AND Gbg_i is ON, PLC_B will stay ON [10, 13]. PKA is negative [12, 1], but only if Gaq is off. So PKA is dominant to Gbg_i [13], but not Gaq [13].
- p190RhoGAP [cytosol]: level 1 if S_128 = 1 and S_103 = 1 or S_103 = 1 and (S_128 = 1 or not (S_21 = 1) or not (S_93 = 1)); otherwise 0
   inputs: p120RasGAP [cytosol] (inhibits), p190RhoGAP [cytosol] (dual effect), Src [cytosol] (activates), Fak [cytosol] (activates)
   DEFAULT CONTENT
- Mekk2 [cytosol]: level 1 if S_25 = 1 and not (S_94 = 1) and S_33 = 1 or S_134 = 1 and S_33 = 1 and not (S_94 = 1) or S_103 = 1 and not (S_94 = 1) and S_33 = 1 or S_78 = 1 and not (S_94 = 1) and S_33 = 1; otherwise 0
   inputs: PI3K [cytosol] (activates), PLC_g [cytosol] (activates), Mekk2 [cytosol] (inhibits), EGFR [cytosol] (activates), Src [cytosol] (activates), Grb2 [cytosol] (activates)
   The regulation of Mekk2 is not clear. Mekk2 is associated with Lad in resting cells and Mekk2 must be associated with Lad to be activated. After activation, it is dissociated from Lad, but that dissociation is mediated by the activator, e.g., EGFR [2]. This appears to indicate that activation of Mekk2 by phosphorylation precludes subsequent activation by kinases. Thus, we will say that after Mekk2 is turned ON, it must then turn OFF on the next iteration. At that point Mekk2 can be activated again. Phosphorylation of Lad and Mekk2 by EGFR is necessary for the binding of effectors such as Src [
- Integrins [cytosol]: level 1 if S_95 = 1 and not (S_103 = 1) and not (S_118 = 1) or S_69 = 1 and S_99 = 1 and not (S_95 = 1) and not (S_118 = 1) or S_130 = 1 and S_69 = 1 and S_99 = 1 and S_118 = 1 and not (S_95 = 1) or S_103 = 1 and not (S_130 = 1) and not (S_69 = 1) and not (S_99 = 1) and not (S_95 = 1) and not (S_118 = 1); otherwise 0
   inputs: Talin [cytosol] (dual effect), ECM [extracellular] (dual effect), PP2A [cytosol] (dual effect), Src [cytosol] (dual effect), Integrins [cytosol] (dual effect), ILK [cytosol] (dual effect)
   Talin is required for (inside-out) activation of Integrins [42, 7, 31, 8, 17, 45, 20, 25, 28]. ECM is required for (outside-in) activation [16, 30, 29, 19, 10, 4, 43, 14, 6, 21, 40]. When Talin AND ECM are ON, Integrins are activated and clustered. That will define Integrins as ON for the model. Src deactivates Integrins by direct phosphorylation of Integrins that displaces Talin [34, 31, 46, 19, 44, 22, 24]. Src deactivation is dominant to Talin activation, but only when Integrins are ON [17]. ILK also phosphorylates Integrins [36, 12] and it is likely that that phosphorylation negatively reg